Tbcb (MGI:MGI:1913661)
Organism: Mus musculus
Type: Gene Ontology causal activity model

Annotated activities:
- Tbcb has protein binding; input Rabl2; occurs in testis [physical interaction: PMID 23055941]